YHR112C (SGD:S000001154)
GO-CAM causal activity model. Organism: Saccharomyces cerevisiae S288C.

Annotated activities:
- YHR112C acts in sulfur compound metabolic process [sequence similarity: PMID 10821189]
- YHR112C has no recorded molecular function [no data found: GO_REF:0000015]
Other statements:
- YHR112C (located in cytoplasm) [direct assay: PMID 21777356]
- YHR112C (located in cytoplasm) [high throughput direct assay: PMID 14562095]
- YHR112C (located in nucleus) [direct assay: PMID 21777356]